(Glc2Me3Me4Me)1 (GlcNAc)2 (Man)1
KEGG glycan G07255

Properties:
- Mass: 790.8
- Composition: (Glc2Me3Me4Me)1 (GlcNAc)2 (Man)1

Cross-references:
- CCSD
- GlyTouCan: G99310WO
- JCGGDB: JCGG-STR013067
